T-2 Toxin
Capra hircus, Comparative Toxicogenomics Database, MeSH D013605

T-2 Toxin results in increased expression of mRNA:
- ATF4, ATF6, EIF2AK3, EIF2S1, ERN1, XBP1 (PMID 29893033)

T-2 Toxin results in decreased expression of protein:
- HSPA5, IL10, IL1B, IL6, TNF (PMID 29893033)

T-2 Toxin results in decreased expression of mRNA:
- IL10, IL1B, IL6, TNF (PMID 29893033)

T-2 Toxin results in increased phosphorylation of protein:
- EIF2S1, ERN1 (PMID 29893033)

T-2 Toxin results in increased cleavage of protein:
- CASP3 (PMID 29893033)

T-2 Toxin results in increased expression of protein:
- DDIT3 (PMID 29893033)

Interactions in context:
- 4-phenylbutyric acid inhibits the reaction [T-2 Toxin results in increased expression of DDIT3 protein] (PMID 29893033)
- 4-phenylbutyric acid inhibits the reaction [T-2 Toxin results in decreased expression of HSPA5 protein] (PMID 29893033)
- 4-phenylbutyric acid inhibits the reaction [T-2 Toxin results in decreased expression of IL10 mRNA] (PMID 29893033)
- 4-phenylbutyric acid inhibits the reaction [T-2 Toxin results in decreased expression of IL1B mRNA] (PMID 29893033)
- 4-phenylbutyric acid inhibits the reaction [T-2 Toxin results in decreased expression of IL6 mRNA] (PMID 29893033)
- 4-phenylbutyric acid inhibits the reaction [T-2 Toxin results in decreased expression of TNF mRNA] (PMID 29893033)

Effects on cell and tissue processes:
- 4-phenylbutyric acid inhibits the reaction [T-2 Toxin results in increased positive regulation of apoptotic process], in Endometrium, Epithelial Cells, Cell Line (PMID 29893033)
- T-2 Toxin results in increased positive regulation of apoptotic process, in Endometrium, Epithelial Cells, Cell Line (PMID 29893033)
- 4-phenylbutyric acid inhibits the reaction [T-2 Toxin results in increased positive regulation of response to endoplasmic reticulum stress], in Endometrium, Epithelial Cells, Cell Line (PMID 29893033)
- T-2 Toxin results in increased positive regulation of response to endoplasmic reticulum stress, in Endometrium, Epithelial Cells, Cell Line (PMID 29893033)
